Signalling family: CHEMERIN signalling
Organism: Homo sapiens
Source: CellChatDB v2

Ligand -> receptor pairs (+ joins subunits):
- RARRES2 -> GPR1 (secreted signaling; PMID 24671882)
- RARRES2 -> CMKLR1 (secreted signaling; PMID 24671882)

Ligand-side genes: RARRES2 (Retinoic acid receptor responder protein 2)
Receptor genes: CMKLR1 (Chemerin-like receptor 1); GPR1